Pathway figure: IFNA (type-I IFN) and IFN-λ (type-III IFN) signal through distinct receptor complexes, but activate the same intracellular signaling pathway
Paper: Interferon-lambda and therapy for chronic hepatitis C virus infection. Raymond P. Donnelly, et al. Trends Immunol. ;32(9):443-450. PMC3163738, F3
Possible Homo sapiens genes, matched automatically to the figure's text: IFNK, IFNAR1, JAK1, TYK2, STAT2, STAT1, MX1, IRF7

Caption: IFN-α (type-I IFN) and IFN-λ (type-III IFN) signal through distinct receptor complexes, but activate the same intracellular signaling pathway. IFN-α binds to a cell surface receptor complex composed two trans-membrane proteins: IFNAR1 and IFNAR2. IFN-λ binds to a distinct receptor complex composed of the IFN-λR1 (IL-28RA) and IL-10R2 chains. The binding of IFN-α or IFN-λ to their cognate receptors induces a common signaling cascade that results in the activation of STAT1 and STAT2 which together with IRF-9 (p48) form ISGF3 transcription factor complexes. The newly formed ISGF3 complexes then translocate from the cytosol to the nucleus where they bind to IFN-stimulated response elements (ISRE) in the promoters of IFN-stimulated genes (ISGs) such as MX1, OAS1 and IRF7. The proteins encoded by these genes in turn mediate the antiviral activity of the type-I and type-III IFNs.
